Pathway figure: Pathway analysis using WikiPathways revealed that the factors related to the calcium signalling pathway (Kelder, T., Chichester, C., Hanspers, K.: Calcium Regulation in the Cardiac Cell (Danio rerio)
Paper: Heart Failure Phenotypes Induced by Knockdown of DAPIT in Zebrafish: A New Insight into Mechanism of Dilated Cardiomyopathy. Yoji Nagata, et al. Sci Rep. 2017;7:17417. PMC5727169, Figure 5
Candidate Homo sapiens genes, from OCR of the figure and alias matching: RGS1, RGS4, ADRB2, SPN, YWHAH, YWHAZ, YWHAG, PKIG

Caption: Pathway analysis using WikiPathways revealed that the factors related to the calcium signalling pathway (Kelder, T., Chichester, C., Hanspers, K.: Calcium Regulation in the Cardiac Cell (Danio rerio). http://www.wikipathways.org/instance/WP1365_r71502) were significantly downregulated (p < 0.0001) in z-usmg5 MO embryos compared to in wild-type embryos. Downregulated genes in z-usmg5 MO embryos with a fold change > 1.5 compared to wild-type embryos are highlighted in yellow boxes.
